Operon: yqiH to yqiK operon
Species: Bacillus subtilis 168
Database: SubtiWiki

Genes in order:
1. yqiH (BSU_24200): extracellular lipoprotein
2. yqiI (BSU_24190): peptidoglycan hydrolase
3. yqiK (BSU_24180): cytoplasmic glycerophosphodiester phosphodiesterase

Sigma factor: sigA
